Organism: Treponema pallidum (strain DSM 117211 / Nichols)

Sub-pathway: phosphatidylglycerol from CDP-diacylglycerol
Step 1 of 2: CDP-diacylglycerol--glycerol-3-phosphate 3-phosphatidyltransferase, gene pgsA (TP_0256), UniProt O66076, EC 2.7.8.5
  a CDP-1,2-diacyl-sn-glycerol + sn-glycerol 3-phosphate = a 1,2-diacyl-sn-glycero-3-phospho-(1'-sn-glycero-3'-phosphate) + CMP + H(+) [RHEA:12593]
  Location: Cell membrane; Multi-pass membrane protein

Pathway: phosphatidylglycerol biosynthesis (phospholipid metabolism) in Treponema pallidum (strain DSM 117211 / Nichols).
